Reaction: (S)-reticuline + reduced [NADPH--hemoprotein reductase] + O2 = oxidized [NADPH--hemoprotein reductase] + (S)-corytuberine + 2 H2O
Not balanced or not checked.
Compounds:
- (S)-reticuline (MNXM1059; chebi:57873), C19H24NO4, charge 1, SMILES COC1=CC2=C(C=C1O)[C@H](CC1=CC(O)=C(OC)C=C1)[NH+](C)CC2
- reduced [NADPH--hemoprotein reductase] (MNXM1090405; rheaG:11964)
- O2 (MNXM735438; chebi:15379), O2, charge 0, SMILES O=O
- oxidized [NADPH--hemoprotein reductase] (MNXM1090406; rheaG:11965)
- (S)-corytuberine (MNXM5395; chebi:81200), C19H21NO4, charge 0, SMILES COC1=CC2=C3C(=C1O)C1=C(C=CC(OC)=C1O)C[C@@H]3N(C)CC2
- H2O (WATER; mnx:WATER), H2O, charge 0, SMILES [H]O[H]

The same reaction in each source database:
- Rhea: (S)-reticuline + reduced [NADPH--hemoprotein reductase] + O2 = (S)-corytuberine + oxidized [NADPH--hemoprotein reductase] + 2 H2O + 2 H(+)

Names: (S)-corytuberine synthase
EC numbers: 1.14.19.51 ((S)-corytuberine synthase)
Source identifiers: Rhea 51540
MetaNetX MNXR169704
